# Mid piece;Nucleoli;Principal piece
Organism: Homo sapiens
Source: HPA subcellular, additional location

Members (2):
CIMAP1D, PGRMC1